# CFLAR
Type: protein
Organism: Homo sapiens
Identifier: O15519
Protein name: CASP8 and FADD-like apoptosis regulator

Curated causal relations that act on it:
1. MAPK14 (Mitogen-activated protein kinase 14) up-regulates CFLAR by phosphorylation.
  Evidence (PMID 19597496; Homo sapiens; There are three isoforms of cellular FLIP (c-FLIP): FLIPL, FLIPS and FLIPR): Here we demonstrate that m. tuberculosis?induced Tnf triggered reactive oxygen species?dependent Activation of ask1 and the tyrosine kinase c-abl (a000161) in mouse macrophages and that flips was phosphorylated on tyr211 and ser4 by c-abl and p38, respectively.
2. PRKCA (Protein kinase C alpha type) stabilizes CFLAR by phosphorylation at Ser193 (LQAAIQKsLKDPSNN).
  Evidence (PMID 19343040; Homo sapiens, K-562 cell): Here, we identify serine 193 as a novel in vivo phosphorylation site of all c-FLIP proteins. c-FLIP S193 phosphorylation is mediated by PKCa and PKCb.S193 phosphorylation increases the stability of the short c-FLIP proteins
3. PRKCB (Protein kinase C beta type) stabilizes CFLAR by phosphorylation at Ser193 (LQAAIQKsLKDPSNN).
  Evidence (PMID 19343040; Homo sapiens, K-562 cell): Here, we identify serine 193 as a novel in vivo phosphorylation site of all c-FLIP proteins. c-FLIP S193 phosphorylation is mediated by PKCa and PKCb.S193 phosphorylation increases the stability of the short c-FLIP proteins
4. AKT (protein family: AKT1, AKT2, AKT3) down-regulates the quantity of CFLAR by phosphorylation at Ser273 (LLRDTFTsLGYEVQK).
  Evidence (PMID 19339247; Homo sapiens): TNFalpha enhanced FLIP(L) serine phosphorylation, which was increased by activated Akt-1. Serine 273, a putative Akt-1 phosphorylation site in FLIP(L), was critical for the activation-induced reduction of FLIP(L). Thus, these observations document a novel mechanism where by TNFalpha facilitates the reduction of FLIP(L) protein, which is dependent on the phosphatidylinositol 3-kinase/Akt signaling.
5. AKT1 (RAC-alpha serine/threonine-protein kinase) down-regulates the quantity of CFLAR by phosphorylation at Ser273 (LLRDTFTsLGYEVQK).
  Evidence (PMID 19339247; Homo sapiens): TNFalpha enhanced FLIP(L) serine phosphorylation, which was increased by activated Akt-1. Serine 273, a putative Akt-1 phosphorylation site in FLIP(L), was critical for the activation-induced reduction of FLIP(L). Thus, these observations document a novel mechanism where by TNFalpha facilitates the reduction of FLIP(L) protein, which is dependent on the phosphatidylinositol 3-kinase/Akt signaling.
6. RUNX3 (Runt-related transcription factor 3) represses the expression of CFLAR by transcriptional regulation (indirect).
  Evidence (PMID 17956589; Homo sapiens): Comprehensive analysis using a cDNA microarray showed that RUNX3 upregulated 17 apoptosis-related genes (including FADD, TRAF6, caspase-2, ING1, ING4, Calpain 10, and DNase1) and downregulated 135 apoptosis-related genes (including FLIP, PEA15, TXN2, HSPD1, IKK, and TIAL1) in MKN-1 cells.
7. BIRC2 (Baculoviral IAP repeat-containing protein 2) down-regulates the quantity of CFLAR by ubiquitination.
  Evidence (PMID 22345097; Homo sapiens): Moreover, API-1 increased c-FLIP ubiquitination and decreased c-FLIP stability. Thus, we conclude that API-1 reduces c-FLIP levels by facilitating its degradation through the ubiquitin and proteasome dependent pathway.
8. CBL (E3 ubiquitin-protein ligase CBL) destabilizes CFLAR by ubiquitination; target modified by phosphorylation:Ser2;Tyr182.
  Evidence (PMID 19597496; Homo sapiens; CFLAR has to be phosphorylated on Tyr211 and Ser4 by c-Abl and p38, respectively. This phosphorylation facilitated specific interaction between FLIPS and the ubiquitin E3 ligase c-Cbl): We therefore conclude that c-cbl is a e3 ubiquitin ligase for flips and that the interaction of flips with c-cbl requires phosphorylation of both ser4 and tyr211 of flips.This interaction triggered proteasomal degradation of FLIP(S), which promoted activation of caspase-8 and apoptosis.
9. ITCH (E3 ubiquitin-protein ligase Itchy homolog) down-regulates the quantity of CFLAR by ubiquitination.
  Evidence (PMID 16469705; Mus musculus): Depends on JNK-mediated phosphorylation and activation of the E3 ubiquitin ligase Itch, which specifically ubiquitinates c-FLIP and induces its proteasomal degradation.
10. STUB1 (E3 ubiquitin-protein ligase CHIP) destabilizes CFLAR by ubiquitination.
  Evidence (PMID 23256568; Homo sapiens): Taken together, our data suggest that CHIP interacts with c-FLIP L in vivo and promotes the ubiquitination of c-FLIP L. When we knocked down CHIP, c-FLIP L degradation was inhibited after treatment with 17-AAG, which indicated that CHIP modulated c-FLIP L degradation in the NSCLC cell lines.